Curated chemical-gene interactions, Comparative Toxicogenomics Database
Organism: Drosophila melanogaster

The compound results in increased expression of mRNA:
- betaTub85D, crq, Cyfip, Ddx1, Dgp-1, Dnz1, Fer1HCH, Fer2LCH, GlyRS, GstD2, GstD5, Jheh1, Lnk, lute, MtnA, MtnB, MtnC, p47, PGRP-SA, S-Lap8, Start1, Tnks, yrt, ZnT35C, ZnT63C (PMID 16973896)
- Hsp22 (PMID 16083854)

The compound results in decreased expression of mRNA:
- Drl-2, Rh5, Usp7 (PMID 16973896)

The compound results in increased phosphorylation of protein:
- rl (PMID 16451733)

Interactions in context:
- ABL affects the susceptibility to the compound (PMID 28732062)
- [the compound co-treated with methylmercuric chloride co-treated with Diethylhexyl Phthalate co-treated with bisphenol A co-treated with 4-nonylphenol co-treated with Benzo(a)pyrene co-treated with Glyphosate] results in decreased expression of ACT5C mRNA (PMID 36603486)
- [the compound co-treated with methylmercuric chloride co-treated with Diethylhexyl Phthalate co-treated with bisphenol A co-treated with 4-nonylphenol co-treated with Benzo(a)pyrene co-treated with Glyphosate] results in decreased expression of ALPHATUB84B mRNA (PMID 36603486)
- ARR affects the susceptibility to the compound (PMID 28732062)
- ARR intron SNP results in decreased susceptibility to the compound (PMID 28732062)
- [the compound results in increased abundance of Cadmium] which results in increased expression of BAZ mRNA (PMID 34508823)
- BEAT-IIIC affects the susceptibility to the compound (PMID 28732062)
- [the compound results in increased abundance of Cadmium] which results in increased expression of BETATUB60D mRNA (PMID 34508823)
- Acetylcysteine inhibits the reaction [the compound results in increased phosphorylation of and results in increased activity of BSK protein] (PMID 16451733)
- the compound results in increased phosphorylation of and results in increased activity of BSK protein (PMID 16451733)
- HEP mutant form inhibits the reaction [the compound results in increased phosphorylation of and results in increased activity of BSK protein] (PMID 16451733)
- BTK affects the susceptibility to the compound (PMID 28732062)
- [the compound co-treated with methylmercuric chloride co-treated with Diethylhexyl Phthalate co-treated with bisphenol A co-treated with 4-nonylphenol co-treated with Benzo(a)pyrene co-treated with Glyphosate] results in decreased expression of CAT mRNA (PMID 36603486)
- [the compound co-treated with methylmercuric chloride co-treated with Diethylhexyl Phthalate co-treated with bisphenol A co-treated with 4-nonylphenol co-treated with Benzo(a)pyrene co-treated with Glyphosate] results in decreased expression of CNC mRNA (PMID 36603486)
- CTBP affects the susceptibility to the compound (PMID 28732062)
- [the compound co-treated with methylmercuric chloride co-treated with Diethylhexyl Phthalate co-treated with bisphenol A co-treated with 4-nonylphenol co-treated with Benzo(a)pyrene co-treated with Glyphosate] results in decreased expression of CYP18A1 mRNA (PMID 36603486)
- [the compound co-treated with methylmercuric chloride co-treated with Diethylhexyl Phthalate co-treated with bisphenol A co-treated with 4-nonylphenol co-treated with Benzo(a)pyrene co-treated with Glyphosate] results in decreased expression of DNAJ-1 mRNA (PMID 36603486)
- DNT affects the susceptibility to the compound (PMID 28732062)
- DPR8 affects the susceptibility to the compound (PMID 28732062)
- DRL affects the susceptibility to the compound (PMID 28732062)
- DRL-2 affects the susceptibility to the compound (PMID 28732062)
- [the compound co-treated with methylmercuric chloride co-treated with Diethylhexyl Phthalate co-treated with bisphenol A co-treated with 4-nonylphenol co-treated with Benzo(a)pyrene co-treated with Glyphosate] results in decreased expression of ECR mRNA (PMID 36603486)
- ENO affects the susceptibility to the compound (PMID 28732062)
- ETHR affects the susceptibility to the compound (PMID 28732062)
- MTF-1 gene mutant form inhibits the reaction [the compound results in increased expression of FER1HCH mRNA] (PMID 16973896)
- MTF-1 gene mutant form inhibits the reaction [the compound results in increased expression of FER2LCH mRNA] (PMID 16973896)
- GR98D intron SNP results in decreased susceptibility to the compound (PMID 28732062)
- GRIP affects the susceptibility to the compound (PMID 28732062)
- [the compound co-treated with methylmercuric chloride co-treated with Diethylhexyl Phthalate co-treated with bisphenol A co-treated with 4-nonylphenol co-treated with Benzo(a)pyrene co-treated with Glyphosate] results in decreased expression of HSP23 mRNA (PMID 36603486)
- HSP26 affects the susceptibility to the compound (PMID 28732062)
- [the compound co-treated with methylmercuric chloride co-treated with Diethylhexyl Phthalate co-treated with bisphenol A co-treated with 4-nonylphenol co-treated with Benzo(a)pyrene co-treated with Glyphosate] results in decreased expression of HSP68 mRNA (PMID 36603486)
- [the compound co-treated with methylmercuric chloride co-treated with Diethylhexyl Phthalate co-treated with bisphenol A co-treated with 4-nonylphenol co-treated with Benzo(a)pyrene co-treated with Glyphosate] results in decreased expression of HSP83 mRNA (PMID 36603486)
- [the compound co-treated with methylmercuric chloride co-treated with Diethylhexyl Phthalate co-treated with bisphenol A co-treated with 4-nonylphenol co-treated with Benzo(a)pyrene co-treated with Glyphosate] results in decreased expression of IMD mRNA (PMID 36603486)
- JBUG affects the susceptibility to the compound (PMID 28732062)
- LERP affects the susceptibility to the compound (PMID 28732062)
- MAD affects the susceptibility to the compound (PMID 28732062)
- [the compound co-treated with methylmercuric chloride co-treated with Diethylhexyl Phthalate co-treated with bisphenol A co-treated with 4-nonylphenol co-treated with Benzo(a)pyrene co-treated with Glyphosate] results in decreased expression of MEF2 mRNA (PMID 36603486)
- MEF2 intron SNP results in decreased susceptibility to the compound (PMID 28732062)
- [the compound co-treated with methylmercuric chloride co-treated with Diethylhexyl Phthalate co-treated with bisphenol A co-treated with 4-nonylphenol co-treated with Benzo(a)pyrene co-treated with Glyphosate] results in decreased expression of MET mRNA (PMID 36603486)
- MRP affects the susceptibility to the compound (PMID 28732062)
- [the compound results in increased abundance of Cadmium] which results in increased expression of MT2 mRNA (PMID 34508823)
- MTF-1 gene mutant form inhibits the reaction [the compound results in increased expression of MTNA mRNA] (PMID 16973896)
- MTF-1 gene mutant form inhibits the reaction [the compound results in increased expression of ZNT35C mRNA] (PMID 16973896)
- [the compound co-treated with methylmercuric chloride co-treated with Diethylhexyl Phthalate co-treated with bisphenol A co-treated with 4-nonylphenol co-treated with Benzo(a)pyrene co-treated with Glyphosate] results in increased expression of MTNA mRNA (PMID 36603486)
- [MTNA co-treated with MTNB co-treated with MTNC co-treated with MTND] results in decreased susceptibility to the compound (PMID 16508004)
- [the compound co-treated with methylmercuric chloride co-treated with Diethylhexyl Phthalate co-treated with bisphenol A co-treated with 4-nonylphenol co-treated with Benzo(a)pyrene co-treated with Glyphosate] results in increased expression of MTNB mRNA (PMID 36603486)
- MTNB results in decreased susceptibility to the compound (PMID 16508004)
- NLG4 affects the susceptibility to the compound (PMID 28732062)
- [the compound co-treated with methylmercuric chloride co-treated with Diethylhexyl Phthalate co-treated with bisphenol A co-treated with 4-nonylphenol co-treated with Benzo(a)pyrene co-treated with Glyphosate] results in decreased expression of P38A mRNA (PMID 36603486)
- PTC intron SNP results in decreased susceptibility to the compound (PMID 28732062)
- PTP61F affects the susceptibility to the compound (PMID 28732062)
- PYD affects the susceptibility to the compound (PMID 28732062)
- RBP9 affects the susceptibility to the compound (PMID 28732062)
- Acetylcysteine inhibits the reaction [the compound results in increased phosphorylation of RL protein] (PMID 16451733)
- SCA affects the susceptibility to the compound (PMID 28732062)
- SHAB affects the susceptibility to the compound (PMID 28732062)
- [the compound co-treated with methylmercuric chloride co-treated with Diethylhexyl Phthalate co-treated with bisphenol A co-treated with 4-nonylphenol co-treated with Benzo(a)pyrene co-treated with Glyphosate] results in decreased expression of SIRT1 mRNA (PMID 36603486)
- SLMB affects the susceptibility to the compound (PMID 28732062)
- SNS intron SNP results in decreased susceptibility to the compound (PMID 28732062)
- [the compound co-treated with methylmercuric chloride co-treated with Diethylhexyl Phthalate co-treated with bisphenol A co-treated with 4-nonylphenol co-treated with Benzo(a)pyrene co-treated with Glyphosate] results in decreased expression of SOD1 mRNA (PMID 36603486)
- SRC64B affects the susceptibility to the compound (PMID 28732062)
- STAN affects the susceptibility to the compound (PMID 28732062)
- TET affects the susceptibility to the compound (PMID 28732062)
- [the compound results in increased abundance of Cadmium] which results in decreased expression of TJ mRNA (PMID 34508823)
- [the compound co-treated with methylmercuric chloride co-treated with Diethylhexyl Phthalate co-treated with bisphenol A co-treated with 4-nonylphenol co-treated with Benzo(a)pyrene co-treated with Glyphosate] results in decreased expression of TL mRNA (PMID 36603486)
- TM1 intron SNP results in decreased susceptibility to the compound (PMID 28732062)

Effects on cell and tissue processes:
- [the compound results in increased abundance of Cadmium] which affects ecdysone metabolic process, in Body Regions (PMID 34508823)
- [[the compound results in increased abundance of Cadmium] which affects ecdysone metabolic process] which results in decreased abundance of Ecdysterone, in Body Regions (PMID 34508823)
- [the compound results in increased abundance of Cadmium] which affects eclosion (PMID 34508823)
- [the compound results in increased abundance of Cadmium] which affects juvenile hormone metabolic process, in Body Regions (PMID 34508823)
- [[the compound results in increased abundance of Cadmium] which affects juvenile hormone metabolic process] which results in decreased abundance of Juvenile Hormones, in Body Regions (PMID 34508823)
- [the compound co-treated with methylmercuric chloride co-treated with Diethylhexyl Phthalate co-treated with bisphenol A co-treated with 4-nonylphenol co-treated with Benzo(a)pyrene co-treated with Glyphosate] affects larval development (PMID 36603486)
- [[the compound co-treated with methylmercuric chloride co-treated with Diethylhexyl Phthalate co-treated with bisphenol A co-treated with 4-nonylphenol co-treated with Benzo(a)pyrene co-treated with Glyphosate] affects larval development] which affects pupation (PMID 36603486)
- [the compound results in increased abundance of Cadmium] which affects larval development, in Body Regions (PMID 34508823)
- [the compound results in increased abundance of Cadmium] which affects pupation (PMID 34508823)

Compound: Cadmium Chloride (MeSH D019256)
